N-eicosanoyl-1-(9Z-octadecenoyl)-sn-glycero-3-phosphoethanolamine + H2O = N-eicosanoyl-sn-glycero-3-phosphoethanolamine + (9Z)-octadecenoate + H(+)
Rhea reaction RHEA:45392

Left side:
- N-eicosanoyl-1-(9Z-octadecenoyl)-sn-glycero-3-phosphoethanolamine [N-icosanoyl-1-oleoyl-sn-glycero-3-phosphoethanolamine(1−)]: CHEBI:85221; formula C43H83NO8P, charge -1; SMILES CCCCCCCC/C=C\CCCCCCCC(=O)OC[C@@H](O)COP(=O)([O-])OCCNC(=O)CCCCCCCCCCCCCCCCCCC
- H2O [water]: CHEBI:15377; formula H2O, charge 0; SMILES O
Right side:
- N-eicosanoyl-sn-glycero-3-phosphoethanolamine [N-icosanoyl-sn-glycero-3-phosphoethanolamine(1−)]: CHEBI:85228; formula C25H51NO7P, charge -1; SMILES CCCCCCCCCCCCCCCCCCCC(=O)NCCOP(=O)([O-])OC[C@H](O)CO
- (9Z)-octadecenoate [oleate]: CHEBI:30823; formula C18H33O2, charge -1; SMILES CCCCCCCC/C=C\CCCCCCCC(=O)[O-]
- H(+) [hydron]: CHEBI:15378; formula H, charge 1; SMILES [H+]
Reaction SMILES (left to right): CCCCCCCC/C=C\CCCCCCCC(=O)OC[C@@H](O)COP(=O)([O-])OCCNC(=O)CCCCCCCCCCCCCCCCCCC.[H]O[H]>>CCCCCCCCCCCCCCCCCCCC(=O)NCCOP(=O)([O-])OC[C@H](O)CO.CCCCCCCC/C=C\CCCCCCCC(=O)[O-].[H+]
Status: approved, chemically balanced.
Specific form of: N,1-diacyl-sn-glycero-3-phosphoethanolamine + H2O = N-acyl-sn-glycero-3-phosphoethanolamine + a fatty acid + H(+) (RHEA:45420)

Enzymes curated in Swiss-Prot (3 proteins, 3 organisms):
- Mus musculus (Mouse): Abhd4, (Lyso)-N-acylphosphatidylethanolamine lipase (Q8VD66; physiological direction left-to-right; experimental; PMID:16818490)
- Bos taurus (Bovine): ABHD4, (Lyso)-N-acylphosphatidylethanolamine lipase (Q5EA59; physiological direction left-to-right; by similarity)
- Homo sapiens (Human): ABHD4, (Lyso)-N-acylphosphatidylethanolamine lipase (Q8TB40; physiological direction left-to-right; by similarity)

Literature: PMID:16818490
